Amsacrine
KEGG compound C01553
Also called: mAMSA; 4'-(9-Acridinylamino)-3'-methoxymethanesulfonanilide

[Properties]
- Formula: C21H19N3O3S
- Exact mass: 393.1147
- Mol weight: 393.46

[Comment]
- Same as: D02321

[Cross-references]
- CAS: 51264-14-3
- PubChem: 4711
- ChEBI: 2687
- PDB-CCD: ASW[PDBj]
- J-GLOBAL: J1.056A
